Organism: Homo sapiens
Source: OmniPath curated transcription factor targets

Targets, with the resources that list them (1):
- CDX2 (caudal type homeobox 2): KEGG

Transcription factor: CSRP3 (cysteine and glycine rich protein 3)
